Organism: Mus musculus
Source: TRRUST v2
Content: regulatory links found by sentence-based text mining and checked by hand

Repressed targets (2):
- Fgf2 (fibroblast growth factor 2): PMID 18689796
- Htr2c (5-hydroxytryptamine (serotonin) receptor 2C): PMID 18385101

Transcription factor: Mbd1 (methyl-CpG binding domain protein 1)
